# PTPRA (protein tyrosine phosphatase receptor type A)

Organism: Homo sapiens
Source: PhosphoSitePlus regulatory sites

Modified sites with a known effect (4):
- S180 phosphorylation: QAGSHSNsFRLSNGR | function: molecular association, regulation; phosphorylation; enzymatic activity, induced | process: cell growth, altered | protein binding: PIK3CB (induced); Src (induced); PKCD (induced); GRB2 (disrupted) | note: promotes PTPRA tyrosine phosphorylation | PMID 11676480; 11923305; 23532252
- S204 phosphorylation: PLLARSPsTNRKYPP | function: molecular association, regulation; phosphorylation; enzymatic activity, induced | process: cell growth, altered | protein binding: PIK3CB (induced); Src (induced); PKCD (induced); GRB2 (disrupted) | note: promotes PTPRA tyrosine phosphorylation | PMID 11676480; 11923305; 23532252
- Y789 phosphorylation: YIDAFSDyANFK___ | function: molecular association, regulation; enzymatic activity, induced | protein binding: GRB2 (induced); Src (induced) | PMID 10698938; 11689444; 8670803
- Y798 phosphorylation: YIDAFSDyANFK___ | function: enzymatic activity, induced | process: cytoskeletal reorganization | note: Y798F mutant showed a different morphology compared to wild-type. | PMID 9439605

Protein type: EC 3.1.3.48; Membrane protein, integral; Motility/polarity/chemotaxis; PHOSPHATASE; Receptor protein phosphatase, tyrosine
UniProt: P18433-2
